Reaction: H(+) + dCMP + dUDP = dUTP + 2'-deoxycytidine
Mass and charge balanced.

The same reaction in each source database:
- ModelSEED: dUTP + Deoxycytidine = H+ + dCMP + dUDP

Names: Ara-C kinase; 2'-deoxycytidine kinase; DEOXYCYTIDINE-KINASE-RXN.c.metaexp.DUDP_DUTP; NTP:deoxycytidine 5'-phosphotransferase; arabinofuranosylcytosine kinase; deoxycytidine kinase; deoxycytidine kinase (phosphorylating); deoxycytidine-cytidine kinase
EC numbers: 2.7.1.74 (deoxycytidine kinase)
Source identifiers: ModelSEED rxn36685
MetaNetX MNXR181975
